Curated chemical-gene interactions, Comparative Toxicogenomics Database
Organism: Homo sapiens

The compound results in increased expression of mRNA:
- ADM, AEN, AKR1B10, ANGPTL4, ARHGAP9, BABAM2-AS1, BBC3, BCL2, CBX4, CHRNA4, CKS2, CLK1, CNTN1, CPSF4L, DDIT3, DDIT4, DNAJB1, DNAJB4, DUSP6, SACK1D, FOS, FOXO3, FSTL3, GADD45A, GADD45G, GCLC, GCLM, GCNT3, GDF15, GDF9, GFOD1, H2AZ2, HAMP, HSD17B10, HSPA1B, HSPA1L, HSPA6, IFRD1, KEAP1, KHDRBS3, MAFG, MAPK1IP1L, MBOAT7, MMP1, MMP3, NDRG1, NOTCH1, OSGIN1, PLEKHM1, PLIN2, PLK1, PLK3, POU5F1, PRKAG2, PXN, RHO, RRM2, SERTAD1, SH3BP5, SLC3A2, SLC7A11, SPTLC1, SQSTM1, TATDN2, TENT4A, TRIB1, TRIB3, VEGFA, ZFAND2A (PMID 33545341)
- AKR1C2, CXCL8, HMOX1, MAFF, MT1A, MT2A, NQO1 (PMID 20491607)
- APAF1, ATM, CASP2, CASP3, CASP9, CDKN1A (PMID 11875189)
- EGLN3, SRXN1 (PMID 34480604)
- CBR3 (PMID 20806931)
- G6PD (PMID 30261343)
- PRDX1 (PMID 9506838)
- SMPD1 (PMID 25762726)
- TXNRD1 (PMID 15521073)

The compound results in increased expression of protein:
- CD86, CXCL8 (PMID 24136171)
- CDKN1A, SRXN1 (PMID 27982581)
- DDIT3, HMOX1 (PMID 35724838)
- KEAP1, NFE2L2 (PMID 27358234)
- CD80 (PMID 31958493)
- GCLC (PMID 34021431)
- IL18 (PMID 23063874)
- ZFP36 (PMID 21969073)

The compound results in decreased expression of mRNA:
- CCNA1, CCND1, CCNK, PCNA (PMID 11875189)
- G6PC1, SELENOP (PMID 30261343)
- MPZL1, SCARB1 (PMID 34480604)
- SRXN1 (PMID 33545341)

The compound affects the expression of mRNA:
- ALDOA, ANXA1, FAH, GPX2, GSTA1, IL1R1, SH3BP5 (PMID 34480604)

The compound results in increased cleavage of protein:
- CASP3, PARP1, SPTAN1 (PMID 21105742)

The compound results in increased expression of protein modified form:
- JUN, MAPK8, MAPK9 (PMID 30261343)

The compound affects the localization of protein:
- NUP153, NUP88 (PMID 20041180)
- NFE2L2 (PMID 27982581)

The compound results in increased secretion of protein:
- CXCL8 (PMID 20541004)
- IL10 (PMID 31958493)

The compound results in decreased activity of protein:
- MGMT (PMID 16950796)
- TXN (PMID 15388247)

The compound results in increased stability of mRNA:
- CXCL8 (PMID 21969073)

The compound affects the expression of protein:
- PRKCB (PMID 31958493)

The compound results in increased activity of protein:
- SMPD1 (PMID 25762726)

Interactions in context:
- 2-(2-amino-3-methoxyphenyl)-4H-1-benzopyran-4-one inhibits the reaction [the compound results in increased expression of CBR3 mRNA] (PMID 20806931)
- [the compound co-treated with IL4 protein co-treated with TNF protein co-treated with Ionomycin] results in increased expression of CD80 protein (PMID 31958493)
- bisindolylmaleimide I inhibits the reaction [the compound results in increased expression of CD86 protein] (PMID 24136171)
- [the compound co-treated with IL4 protein co-treated with TNF protein co-treated with Ionomycin] results in increased expression of CD86 protein (PMID 31958493)
- TP53 protein affects the reaction [the compound results in increased expression of CDKN1A protein] (PMID 27982581)
- bisindolylmaleimide I inhibits the reaction [the compound results in increased expression of CXCL8 protein] (PMID 24136171)
- the compound inhibits the reaction [INS protein affects the localization of and results in increased phosphorylation of FOXO1 protein] (PMID 30261343)
- the compound inhibits the reaction [IL1B protein results in increased expression of ICAM1 protein] (PMID 35724838)
- the compound inhibits the reaction [TNF protein results in increased expression of ICAM1 protein] (PMID 35724838)
- NFE2L2 protein inhibits the reaction [the compound inhibits the reaction [TNF protein results in increased expression of ICAM1 protein]] (PMID 35724838)
- RELA protein inhibits the reaction [the compound inhibits the reaction [TNF protein results in increased expression of ICAM1 protein]] (PMID 35724838)
- the compound inhibits the reaction [IL1A protein results in increased expression of SOD2 mRNA] (PMID 7476933)
- the compound inhibits the reaction [IL1A protein results in increased expression of SOD2 protein] (PMID 7476933)
- the compound inhibits the reaction [IL1B protein affects the localization of NFKBIA protein] (PMID 35724838)
- the compound inhibits the reaction [IL1B protein affects the localization of RELA protein] (PMID 35724838)
- the compound inhibits the reaction [IL1B protein results in increased expression of TNFAIP3 protein] (PMID 35724838)
- pyrazolanthrone inhibits the reaction [the compound results in increased expression of JUN protein modified form] (PMID 30261343)
- pyrazolanthrone inhibits the reaction [the compound results in increased expression of MAPK8 protein modified form] (PMID 30261343)
- pyrazolanthrone inhibits the reaction [the compound results in increased expression of MAPK9 protein modified form] (PMID 30261343)
- the compound binds to and results in increased activity of NFE2L2 protein (PMID 20806931)
- [the compound co-treated with TNF protein] results in decreased expression of NFE2L2 protein (PMID 35724838)
- the compound promotes the reaction [NFE2L2 protein binds to SMPD1 promoter] (PMID 25762726)
- the compound results in increased expression of and affects the localization of NFE2L2 protein (PMID 34021431, 35724838)
- NFE2L2 protein affects the reaction [the compound results in increased expression of SMPD1 mRNA] (PMID 25762726)
- NFE2L2 protein affects the reaction [the compound results in increased expression of SRXN1 protein] (PMID 27982581)
- NFE2L2 protein inhibits the reaction [[the compound co-treated with TNF protein] results in decreased expression of SRXN1 protein] (PMID 35724838)
- NFE2L2 protein promotes the reaction [the compound results in increased expression of SRXN1 protein] (PMID 35724838)
- RELA protein inhibits the reaction [the compound results in increased expression of NFE2L2 protein] (PMID 35724838)
- RELA protein promotes the reaction [[the compound co-treated with TNF protein] results in decreased expression of NFE2L2 protein] (PMID 35724838)
- TNFAIP3 protein promotes the reaction [[the compound co-treated with TNF protein] results in decreased expression of NFE2L2 protein] (PMID 35724838)
- the compound inhibits the reaction [TNF protein affects the localization of NFKBIA protein] (PMID 35724838)
- 2-(2-amino-3-methoxyphenyl)-4H-1-benzopyran-4-one affects the reaction [the compound affects the localization of NUP153 protein] (PMID 20041180)
- 2-(4-morpholinyl)-8-phenyl-4H-1-benzopyran-4-one affects the reaction [the compound affects the localization of NUP153 protein] (PMID 20041180)
- the compound results in increased phosphorylation of and results in increased O-linked glycosylation of NUP153 protein (PMID 20041180)
- 2-(2-amino-3-methoxyphenyl)-4H-1-benzopyran-4-one affects the reaction [the compound affects the localization of NUP88 protein] (PMID 20041180)
- 2-(4-morpholinyl)-8-phenyl-4H-1-benzopyran-4-one affects the reaction [the compound affects the localization of NUP88 protein] (PMID 20041180)
- [2-(4-morpholinyl)-8-phenyl-4H-1-benzopyran-4-one co-treated with 2-(2-amino-3-methoxyphenyl)-4H-1-benzopyran-4-one] affects the reaction [the compound affects the localization of NUP88 protein] (PMID 20041180)
- the compound results in increased phosphorylation of and results in increased glycosylation of NUP88 protein (PMID 20041180)
- the compound inhibits the reaction [carnosol inhibits the reaction [TNF protein affects the localization of RELA protein]] (PMID 20116392)
- the compound inhibits the reaction [[carnosol inhibits the reaction [TNF protein affects the localization of RELA protein]] which results in increased glutathionylation of RELA protein] (PMID 20116392)
- the compound inhibits the reaction [TNF protein affects the localization of RELA protein] (PMID 35724838)
- RELA protein inhibits the reaction [[the compound co-treated with TNF protein] results in decreased expression of SRXN1 protein] (PMID 35724838)
- RELA protein inhibits the reaction [the compound inhibits the reaction [TNF protein results in increased expression of TNFAIP3 protein]] (PMID 35724838)
- RELA protein promotes the reaction [the compound results in increased expression of SRXN1 protein] (PMID 35724838)
- the compound inhibits the reaction [Lipopolysaccharides results in decreased expression of SLC40A1 mRNA] (PMID 21303654)
- Dactinomycin inhibits the reaction [the compound results in increased expression of SMPD1 mRNA] (PMID 25762726)
- the compound inhibits the reaction [TNF protein results in increased expression of SOD2 mRNA] (PMID 7476933)
- the compound inhibits the reaction [TNF protein results in increased expression of SOD2 protein] (PMID 7476933)
- [the compound co-treated with TNF protein] results in decreased expression of SRXN1 protein (PMID 35724838)
- TNFAIP3 protein inhibits the reaction [[the compound co-treated with TNF protein] results in decreased expression of SRXN1 protein] (PMID 35724838)
- TP53 protein affects the reaction [the compound results in increased expression of SRXN1 protein] (PMID 27982581)
- the compound inhibits the reaction [TNF protein results in increased expression of TNFAIP3 protein] (PMID 35724838)
- the compound inhibits the reaction [Cisplatin results in decreased expression of TRAP1 protein] (PMID 17853063)
- TRAP1 protein results in decreased susceptibility to the compound (PMID 17853063)

Effects on cell and tissue processes:
- [the compound co-treated with Buthionine Sulfoximine co-treated with low density lipoprotein triglyceride] results in increased cell death, in Macrophages, Cells, Cultured (PMID 16895798)
- the compound promotes the reaction [alpha-pyrrolidinononanophenone results in increased cell death], in Neurons, Cell Line, Tumor (PMID 28578026)
- 3,4-dihydro-5-(4-(1-piperidinyl)butoxy)-1(2H)-isoquinolinone inhibits the reaction [the compound results in decreased cellular metabolic process], in Brain, Cell Line, Tumor (PMID 18627028)
- the compound results in increased cellular response to xenobiotic stimulus, in Skin, Cells, Cultured (PMID 33301901)
- [the compound results in increased cellular response to xenobiotic stimulus] which results in increased regulation of DNA-templated transcription, in Skin, Cells, Cultured (PMID 33301901)
- the compound affects glutathione metabolic process, in Hep G2 Cells, Intracellular Space (PMID 34021431)
- [the compound affects glutathione metabolic process] which results in increased abundance of Glutathione, in Hep G2 Cells, Intracellular Space (PMID 34021431)
- the compound results in increased glutathione metabolic process, in Hep G2 Cells (PMID 30261343)
- [the compound results in increased glutathione metabolic process] which results in decreased abundance of Glutathione, in Hep G2 Cells (PMID 30261343)
- [the compound results in increased glutathione metabolic process] which results in increased abundance of Glutathione Disulfide, in Hep G2 Cells (PMID 30261343)
- the compound inhibits the reaction [Copper Sulfate results in increased negative regulation of protein localization to nucleus], in Hep G2 Cells (PMID 30261343)
- the compound inhibits the reaction [[Copper Sulfate results in increased negative regulation of protein localization to nucleus] which affects the localization of FOXO1 protein], in Hep G2 Cells (PMID 30261343)
- the compound inhibits the reaction [INS protein results in increased negative regulation of protein localization to nucleus], in Hep G2 Cells (PMID 30261343)
- the compound inhibits the reaction [[INS protein results in increased negative regulation of protein localization to nucleus] which affects the localization of FOXO1 protein], in Hep G2 Cells (PMID 30261343)
- the compound inhibits the reaction [sodium arsenite results in increased negative regulation of protein localization to nucleus], in Hep G2 Cells (PMID 30261343)
- the compound inhibits the reaction [[sodium arsenite results in increased negative regulation of protein localization to nucleus] which affects the localization of FOXO1 protein], in Hep G2 Cells (PMID 30261343)
- the compound results in increased positive regulation of apoptotic process, in Hep G2 Cells (PMID 35724838)
- IL1B protein inhibits the reaction [the compound results in increased positive regulation of apoptotic process], in Hep G2 Cells (PMID 35724838)
- TNF protein inhibits the reaction [the compound results in increased positive regulation of apoptotic process], in Hep G2 Cells (PMID 35724838)
- the compound results in increased positive regulation of necrotic cell death, in Hep G2 Cells (PMID 35724838)
- IL1B protein inhibits the reaction [the compound results in increased positive regulation of necrotic cell death], in Hep G2 Cells (PMID 35724838)
- TNF protein inhibits the reaction [the compound results in increased positive regulation of necrotic cell death], in Hep G2 Cells (PMID 35724838)
- the compound inhibits the reaction [IL1A protein results in increased positive regulation of NF-kappaB transcription factor activity], in Lung, Cell Line, Tumor (PMID 7476933)
- the compound inhibits the reaction [TNF protein results in increased positive regulation of NF-kappaB transcription factor activity], in Lung, Cell Line, Tumor (PMID 7476933)
- the compound results in increased positive regulation of protein localization to nucleus, in Hep G2 Cells (PMID 30261343, 35724838)
- the compound results in increased positive regulation of protein localization to nucleus, in HEK293 Cells (PMID 30261343)
- [the compound results in increased positive regulation of protein localization to nucleus] which affects the localization of FOXO1 protein, in Hep G2 Cells (PMID 30261343)
- [the compound results in increased positive regulation of protein localization to nucleus] which affects the localization of FOXO1 protein, in HEK293 Cells (PMID 30261343)
- [the compound results in increased positive regulation of protein localization to nucleus] which affects the localization of NFE2L2 protein, in Hep G2 Cells (PMID 35724838)
- the compound affects protein import into nucleus, in Hep G2 Cells (PMID 34021431)
- [the compound affects protein import into nucleus] which results in increased import of NFE2L2 protein, in Hep G2 Cells (PMID 34021431)

Compound: diethyl maleate (MeSH C014476)
